Signalling family: NODAL signalling
Organism: Homo sapiens
Source: CellChatDB v2

Ligand -> receptor pairs (+ joins subunits):
1. NODAL -> ACVR1B+ACVR2A+CFC1 (secreted signaling; KEGG: hsa04350; PMID 17287255)
2. NODAL -> ACVR1C+ACVR2A+CFC1 (secreted signaling; KEGG: hsa04350; PMID 17287255)
3. NODAL -> ACVR1B+ACVR2B+CFC1 (secreted signaling; KEGG: hsa04350; PMID 17287255)
4. NODAL -> ACVR1C+ACVR2B+CFC1 (secreted signaling; KEGG: hsa04350; PMID 17287255)
5. GDF1 -> ACVR1B+ACVR2A+CFC1 (secreted signaling; KEGG: hsa04350; PMID 17287255)
6. GDF1 -> ACVR1B+ACVR2B+CFC1 (secreted signaling; KEGG: hsa04350; PMID 17287255)
7. GDF1 -> ACVR1C+ACVR2A+CFC1 (secreted signaling; KEGG: hsa04350; PMID 17287255)
8. GDF1 -> ACVR1C+ACVR2B+CFC1 (secreted signaling; KEGG: hsa04350; PMID 17287255)
9. GDF3 -> ACVR1B+ACVR2A+CFC1 (secreted signaling; KEGG: hsa04350; PMID 17287255)
10. GDF3 -> ACVR1B+ACVR2B+CFC1 (secreted signaling; KEGG: hsa04350; PMID 17287255)
11. GDF3 -> ACVR1C+ACVR2A+CFC1 (secreted signaling; KEGG: hsa04350; PMID 17287255)
12. GDF3 -> ACVR1C+ACVR2B+CFC1 (secreted signaling; KEGG: hsa04350; PMID 17287255)

Soluble agonists: FST
Soluble antagonists: INHBA, INHBB, INHBC, INHBE, LEFTY1, LEFTY2
Ligand-side genes: GDF1 (Embryonic growth/differentiation factor 1); GDF3 (Growth/differentiation factor 3); NODAL (Nodal homolog)
Receptor genes: ACVR1B (Activin receptor type-1B); ACVR1C (Activin receptor type-1C); ACVR2A (Activin receptor type-2A); ACVR2B (Activin receptor type-2B); CFC1 (Cryptic protein)